Complex: AMPA receptor complex (anti-GluA2-a)
Species: Rattus norvegicus
Database: CORUM
Description: Native AMPA-type glutamate receptors from brain were shown to appear with heteromultimeric architecture: a defined core with a variable periphery resulting in an apparent molecular mass between 0.6 and 1 MDa.These protein complexes are responsible for a variety of processes in the mammalian brain including fast excitatory neurotransmission, postsynaptic plasticity, or synapse development. In the study, several AMPA receptors were detected, e.g. dependent on the purification conditions. We only included the six protein complexes of this set, which were purified under stringent conditions (solubilization with CL-91) and where more than 50% of the subunits were target knockout-controlled.
Functions: AMPA glutamate receptor activity; membrane; regulation of synaptic plasticity; synapse organization; synaptic signaling
Cell line: rat brain
Purification: coimmunoprecipitation; blue native page
Reference: PMID 22632720

Subunits (17):
- Nrn1 (neuritin 1): Neuritin
- Cacng4 (calcium voltage-gated channel auxiliary subunit gamma 4): Voltage-dependent calcium channel gamma-4 subunit
- Gria1 (glutamate ionotropic receptor AMPA type subunit 1): Glutamate receptor 1
- Olfm2 (olfactomedin 2): Noelin-2
- Olfm3 (olfactomedin 3): Noelin-3
- Cnih3 (cornichon family AMPA receptor auxiliary protein 3): Protein cornichon homolog 3
- Gria2 (glutamate ionotropic receptor AMPA type subunit 2): Glutamate receptor 2
- Gria4 (glutamate ionotropic receptor AMPA type subunit 4): Glutamate receptor 4
- Cacng2 (calcium voltage-gated channel auxiliary subunit gamma 2): Voltage-dependent calcium channel gamma-2 subunit
- Cacng3 (calcium voltage-gated channel auxiliary subunit gamma 3): Voltage-dependent calcium channel gamma-3 subunit
- Gria3 (glutamate ionotropic receptor AMPA type subunit 3): Glutamate receptor 3
- Frrs1l (ferric-chelate reductase 1-like): DOMON domain-containing protein FRRS1L
- Cnih2 (cornichon family AMPA receptor auxiliary protein 2): Protein cornichon homolog 2
- Vwc2 (von Willebrand factor C domain containing 2): Similar to crossveinless 2 CG15671-PA, isoform CRA_a
- Gsg1l (GSG1-like): Germ cell-specific gene 1-like protein
- Olfm1 (olfactomedin 1): Noelin
- Prrt1 (proline-rich transmembrane protein 1): Proline-rich transmembrane protein 1
